Target: SOSTDC1
Organism: Homo sapiens
Identifier: Q6X4U4
Protein name: Sclerostin domain-containing protein 1

Regulation collected from pathway and interaction resources:
1. BMP7 (Bone morphogenetic protein 7) activates SOSTDC1 [HPRD, Wang; PMID 14623234, 15020244]
2. NFIL3 (Nuclear factor interleukin-3-regulated protein) represses transcription of SOSTDC1 [SIGNOR; PMID 25338303]
3. Binding partners, no direction known: BMP4 [BioGRID, HPRD; PMID 15020244]

Intercellular roles and location: ecm, extracellular, ligand, ligand regulator, secreted, transmembrane